Text mining of the figure suggests these Homo sapiens genes: SCGB1D4, PDGFA, PDGFD, PDGFRA, SULF2, PDGFC, PDGFB

Caption: Heparan sulfate proteoglycans (HSPG) consist of a protein core and heparan sulfate (HS) chains consisting of linear carbohydrate chains of repeating disaccharide units. Dependent on the HSPG core protein, HSPGs are found at the cell surface (1), in the extracellular matrix (2), or in secretory vesicles []. Essential for their function in cell signaling, the HS chains undergo extensive post-translational modifications, including sulfation on the 6-O- position of glucosamine []. By removing 6-O-sulfates on HS chains and mobilizing protein ligands from HSPG sequestration in the extracellular environment (3), the SULF-2 can increase the solubility of a variety of growth factors (e.g. PDGF) (4) thus increasing the activation of PDGFR-α and downstream signaling pathways in tumor cells (5) []. Similarly to SULF2, decorin is also associated to the PDGFRα pathway. Interestingly, decorin does not co-localize with PDGFRα, but binds directly to its natural ligand PDGF, directly blocking the activity of PDGFRα (6) []. Our current data showed that OKN-007 was able to decrease the immunoexpression of SULF2 (7) and PDGFRα (8), and increase the expression of decorin (9) in IC3752 pGBM tumor bearing mice, which may be also associated to the inhibition of tumor angiogenesis and cell proliferation (10) also observed in OKN-007 treated animals. SO3-: sulfate, PDGF: Platelet-derived growth factor. The schematic is a modification of combined schemes obtained from Oncotarget, 3(5): 568–575, Phillips JJ (2012) [] (With permission from Impact Journals), and from FEBS Journal, 280(10):2150–2164, Baghy K et al., (2013) [] (With permission from John Wiley and Sons).
Paper: Inhibition of Pediatric Glioblastoma Tumor Growth by the Anti-Cancer Agent OKN-007 in Orthotopic Mouse Xenografts. Patricia Coutinho de Souza, et al. PLoS One. 2015;10(8):e0134276. PMC4527837, F12
Pathway figure: Inhibition of Pediatric Glioblastoma Tumor Growth by the Anti-Cancer Agent OKN-007 in Orthotopic Mouse Xenografts
